Possible Homo sapiens genes, matched automatically to the figure's text: CD63, RAB7A, LAMP1, CD81, CD9, CDS1

Caption: Proposed chemoresistance mechanism mediated by RAB7A. CDDP enters the cell through specific transporters, by passive diffusion or by endocytosis. The uptake of CDDP in cells with functional endocytic trafficking leads to activation of apoptosis following sequestration of drug in lysosomes and consequent Lysosomal Membrane Permeabilization (LMP) induction. Uptake of CDDP into cells in which RAB7A is downregulated with a reduction in the size, number and acidification of lysosomes, leads to CDDP efflux through the EVs and then to a resistant phenotype. EE: Early Endosome; LE: Late Endosome; MVB: Multivesicular Body.
Paper: Modulation of RAB7A Protein Expression Determines Resistance to Cisplatin through Late Endocytic Pathway Impairment and Extracellular Vesicular Secretion. Flora Guerra, et al. Cancers (Basel). 2019 Jan;11(1):52. PMC6357196, Figure 5
Pathway figure: Proposed chemoresistance mechanism mediated by RAB7A
